# Phospholipase A(1) DAD1, chloroplastic (DAD1, UniProt Q948R1)

Organism: Arabidopsis thaliana
EC: 3.1.1.32

## Function
Sn-1-specific phospholipase that releases free fatty acids from phospholipids. Low activity on galactolipids and triacylglycerols. Catalyzes the initial step of jasmonic acid biosynthesis. Not essential for jasmonate biosynthesis after wounding or upon pathogen infection.

## Reactions catalysed
Phosphatidylcholine + Water => α-Linolenic acid + 1-Acyl-sn-glycero-3-phosphocholine